SORCS3
Organism: Homo sapiens
Identifier: Q9UPU3
Protein name: VPS10 domain-containing receptor SorCS3

Regulation collected from pathway and interaction resources:
1. NGF (Beta-nerve growth factor) acts on SORCS3 [CellTalkDB, Cellinker, EMBRACE, Fantom5, HPRD, ICELLNET, Ramilowski2015, SPIKE, STRING, connectomeDB2020, iTALK; PMID 15710408]
2. AR (Androgen receptor) regulates transcription of SORCS3 [HTRIdb; PMID 20610535]
3. FOXP3 (Forkhead box protein P3) regulates transcription of SORCS3 [HTRIdb; PMID 20554955]

Intercellular roles and location: cell surface, intracellular, plasma membrane, transmembrane, transmembrane predicted